Phosphorylase b
KEGG compound C02308
Also called: [Phosphorylase b]

## Reactions
- 4 ATP + 2 Phosphorylase b <=> 4 ADP + Phosphorylase a (R00076, EC 2.7.11.19)
- Phosphorylase a + 4 H2O <=> 2 Phosphorylase b + 4 Orthophosphate (R00077, EC 3.1.3.17)

## Comment
- inactive form of glycogen phosphorylase [ec:2.4.1.1] from animals

## Cross-references
- CAS: 9012-69-5
- PubChem: 5362
